microRNA 150
KEGG ortholog K17024
Symbol: MIR150

[Pathways]
- MicroRNAs in cancer (map05206)

[Functional classification]
- KEGG Orthology (KO) > Brite Hierarchies > Protein families: signaling and cellular processes > Exosome
- KEGG Orthology (KO) > Brite Hierarchies > RNA family > Non-coding RNAs
- Exosome > Exosomal RNA > Exosomal RNA of saliva
- Exosome > Exosomal RNA > Exosomal RNA of ovarian cancer cells
- Non-coding RNAs > Other eukaryotic RNA > Micro RNA

[Genes in model organisms]
- Homo sapiens (human): MIR150
- Mus musculus (house mouse): Mir150
- Rattus norvegicus (rat): Mir150
- Danio rerio (zebrafish): mir150

[References]
- Watanabe A et al. The role of microRNA-150 as a tumor suppressor in malignant lymphoma. Leukemia 25:1324-34 (2011) PMID:21502955
